3-Aminopropiononitrile (cpd03377) in ModelSEED biochemistry

formula C3H7N2, charge 1, mass 71.0; SMILES N#CCC[NH3+]; InChIKey AGSPXMVUFBBBMO-UHFFFAOYSA-O

Synonyms: 2-cyanoethylamine; 3-amino-propatenitrile; 3-amino-propionitrile,; 3-aminopropanenitrile; 3-aminopropionitrile; aminopropionitrile; beta-Aminopropionitrile; beta-alaminenitrile

KEGG C05670; MetaCyc BETA-AMINOPROPIONITRILE

Formed in:
- H+ + L-3-Cyanoalanine => CO2 + 3-Aminopropiononitrile (rxn04465, EC 4.1.1.-)
Consumed in:
- 3-Aminopropiononitrile => beta-Alanine (rxn00666)
- 3-Aminopropiononitrile => L-3-Cyanoalanine (rxn07121)
- 2 H2O + 3-Aminopropiononitrile => NH3 + beta-Alanine (rxn14106)
- L-Glutamate + 3-Aminopropiononitrile <=> H2O + gamma-Glutamyl-3-aminopropiononitrile (rxn14123, EC 2.3.2.2)